Reaction: menaquinone-7 (MNXM12236) + (S)-dihydroorotate (MNXM252) = orotate (MNXM235) + menaquinol-7
Not balanced or not checked.
Compounds:
- menaquinone-7 (MNXM12236; chebi:44245), C46H64O2, charge 0, SMILES CC(C)=CCC/C(C)=C/CC/C(C)=C/CC/C(C)=C/CC/C(C)=C/CC/C(C)=C/CC/C(C)=C/CC1=C(C)C(=O)C2=CC=CC=C2C1=O
- (S)-dihydroorotate (MNXM252; chebi:30864), C5H5N2O4, charge -1, SMILES O=C1C[C@@H](C(=O)[O-])NC(=O)N1
- orotate (MNXM235; chebi:30839), C5H3N2O4, charge -1, SMILES O=C1C=C(C(=O)[O-])NC(=O)N1
- menaquinol-7 (named as in the source reaction)

The same reaction in each source database:
- ModelSEED: S-Dihydroorotate + Menaquinone 7 = Orotate + mql7

Names: dihydro or otate dehydrogenase; DH or D4i
EC numbers: 1.3.99.11 (Transferred entry: 1.3.5.2)
Source identifiers: ModelSEED rxn13690
MetaNetX MNXR137644
